Organism: Pseudomonas aeruginosa PAO1
Location: Cytoplasmic
General function: transposition, DNA-mediated, DNA repair
Specific function: DNA binding, transposase activity

Reactions
IS30-Insertion-Sequences => IS30-with-Integrated-Transposon

Gene Ontology
Function: DNA binding; transposase activity
Process: transposition, DNA-mediated; DNA repair

Protein: probable transposase (PA2319)